Pathway figure: Chronic JNK signaling dominates over AKT signaling and overrides the inhibitory effect of AKT on FOXO3a for the transcription of its effectors, BNIP3 and MurF-1 in POH and in heart failure
Paper: JNK modulates FOXO3a for the expression of the mitochondrial death and mitophagy marker BNIP3 in pathological hypertrophy and in heart failure. A H Chaanine, et al. Cell Death Dis. 2012 Feb;3(2):265. PMC3288347, Figure 7

Caption: Chronic JNK signaling dominates over AKT signaling and overrides the inhibitory effect of AKT on FOXO3a for the transcription of its effectors, BNIP3 and MurF-1 in POH and in heart failure. JNK and AKT signaling are activated in response to pressure overload. However, despite the increase in AKT activity, BNIP3 expression increased significantly in POH and peaked in HF. On the other hand, the decrease in JNK activity by Ad-DN-JNK and 3 MA in vivo decreased AKT activity and decreased the expression of FOXO3a effectors, BNIP3 and MurF-1. In other words, the expression of FOXO3a effectors, BNIP3 and MurF-1, are directly related to JNK activity and that the chronic activation of JNK dominates over AKT signaling for the activation of FOXO3a and for the transcription of its effectors, BNIP3 and MurF-1. Moreover, the increase in JNK activity phosphorylates Bcl-2 and increases Bax to Bcl-2 ratio, further promoting mitochondria-induced apoptosis. Green arrows: promote signaling pathway, Red arrows: inhibit signaling pathway
